Reaction: alpha-N-acetyl-D-galactosaminide N-acetylgalactosaminohydrolase
KEGG reaction R04183

Equation:
Globoside + N-Acetyl-D-galactosamine <=> N-Acetyl-D-galactosaminyl-N-acetyl-D-galactosaminyl-1,3-D-galactosyl-1,4-D-galactosyl-1,4-D-glucosylceramide + H2O

Compounds:
* H2O (C00001, H2O)
* N-Acetyl-D-galactosamine (C01132, C8H15NO6)
* Globoside (C03272, C45H79N2O23R)
* N-Acetyl-D-galactosaminyl-N-acetyl-D-galactosaminyl-1,3-D-galactosyl-1,4-D-galactosyl-1,4-D-glucosylceramide (C04925, C53H92N3O28R)

Substrate-product pairs:
* N-Acetyl-D-galactosamine / N-Acetyl-D-galactosaminyl-N-acetyl-D-galactosaminyl-1,3-D-galactosyl-1,4-D-galactosyl-1,4-D-glucosylceramide (RC00049)
* Globoside / N-Acetyl-D-galactosaminyl-N-acetyl-D-galactosaminyl-1,3-D-galactosyl-1,4-D-galactosyl-1,4-D-glucosylceramide (RC00049)

Enzymes:
* alpha-N-acetylgalactosaminidase (EC 3.2.1.49)

Comment:
* Same as: R05966
